Drug: Chromic chloride (USP)
KEGG drug D03479

[Properties]
Formula: CrCl3. 6H2O
Exact mass: 264.9105
Mol weight: 266.44

[Efficacy]
Supplement (chromium)

[Classification]
USP drug classification > Electrolytes/Minerals/Metals/Vitamins > Electrolyte/ Mineral Replacement > Chromic

[Comment]
Product: D03479<US>

[Cross-references]
CAS: 10060-12-5
PubChem: 17397615
NIKKAJI: J2.635.727F
